100-2 + dTDP-beta-L-rhodinose <=> Urdamycin G + dTDP
KEGG reaction R06667

[Equation]
100-2 + dTDP-beta-L-rhodinose <=> Urdamycin G + dTDP

[Compounds]
dTDP (C00363, C10H16N2O11P2)
100-2 (C12408, C31H36O12)
Urdamycin G (C12414, C37H46O14)
dTDP-beta-L-rhodinose (C12447, C16H26N2O13P2)

[Substrate-product pairs]
dTDP / dTDP-beta-L-rhodinose (RC00005)
100-2 / Urdamycin G (RC00049)

[Pathways]
Biosynthesis of type II polyketide products (map01057)
Biosynthesis of secondary metabolites (map01110)

[Orthologs]
glycosyltransferase (urdGT1c, K15938)

[Comment]
glycosyltransferase, UrdGT1c
